Organism: Homo sapiens
Source: UniProt keyword, keyword

Members (157):
1. ACE, ADCY1, ADCY3, ADD1, ADD2, ADD3, AEBP1, AKAP12, AKAP5, ARPP21, ASPM, ATP2B1, ATP2B2, ATP2B3, ATP2B4, CACNA1C, CACNA1S, CALD1, CAMK1, CAMK1D, CAMK1G, CAMK2A, CAMK2B, CAMK2D, CAMK2G, CAMK4, CAMKK1, CAMKK2, CAMKV, CASK, CDK5RAP2, CEP97, CFAP221, CNGA2, CNN1, CNN2, CNN3, CTH, DAPK1, DAPK2, EDF1, EEF2K, ENKUR, EPB41, EWSR1, FAS, FBXL2, GAP43, GEM, INVS
2. IQCB1, IQCG, IQGAP1, IQGAP2, IQGAP3, ITPKA, ITPKB, ITPKC, KCNH1, KCNH5, KCNN1, KCNN2, KCNN3, KCNN4, KCNQ1, MAP2, MAP6, MAP6D1, MARCKS, MARCKSL1, MYH1, MYH10, MYH11, MYH13, MYH14, MYH15, MYH2, MYH3, MYH4, MYH6, MYH7, MYH8, MYH9, MYLK, MYLK2, MYO10, MYO15A, MYO1A, MYO1B, MYO1C, MYO1D, MYO1E, MYO1F, MYO1G, MYO5A, MYO5B, MYO5C, MYO6, MYO7A, MYO9B
3. NDUFAF4, NOS1, NOS2, NOS3, NRGN, OBSCN, ORAI1, PCNT, PCP4, PDE1A, PDE1B, PDE1C, PHKA1, PHKA2, PHKB, PHKG1, PHKG2, PLA2G6, PNCK, PPP3CA, PPP3CB, PPP3CC, RASGRF2, REM1, RIT2, RRAD, RYR1, RYR2, RYR3, SCN5A, SLC8A1, SLC8A2, SLC8A3, SLC9A1, SMTNL1, SNTA1, SNTB1, SNTB2, SPATA17, SPHK1, SPTAN1, SPTBN1, SRY, STRN, STRN3, STRN4, SYT7, TJP1, TRPM3, TRPM4
4. TRPV1, TRPV4, TRPV5, TRPV6, TTN, UBR4, USP6

Category: Calmodulin-binding